Swainston2016 - Reconstruction of human metabolic network (Recon 2.2) (BioModels MODEL1603150001): Oxidative phosphorylation
Organism: Homo sapiens
10 reactions and 101 genes.

reaction | equation | compartment | EC | gene rule | PMID
inorganic diphosphatase | water + diphosphate(3-) => proton + 2 hydrogenphosphate | cytoplasm | 3.6.1.1 | LHPP or PPA1 | 10542310, 15533045
inorganic diphosphatase | water + diphosphate(3-) => proton + 2 hydrogenphosphate | mitochondrion | 3.6.1.1 | PPA2 | 10542310, 15533045
glycerophosphate shuttle for trasnfer of reducing equivalents | FAD + sn-glycerol 3-phosphate(2-) => FADH2(2-) + glycerone phosphate(2-) | mitochondrion | - | - | -
Complex II reaction for respiratory chain | FADH2(2-) + coenzyme Q10 => FAD + ubiquinol-10 | mitochondrion | - | (ETFA and ETFB and ETFDH) or (ETFA and ETFB) | -
ATP synthase (four protons for one ATP) | 4 proton [mitochondrial intermembrane space] + ADP(3-) [mitochondrion] + hydrogenphosphate [mitochondrion] => 3 proton [mitochondrion] + water [mitochondrion] + ATP(4-) [mitochondrion] | several | 3.6.3.14 | (ATP5MGL and ATP5MG and DMAC2L and NSF and ATP5F1A and ATP5F1B and ATP5F1C and ATP5F1D and ATP5F1E and ATP5PB and ATP5MC2 and ATP5PD and ATP5ME and ATP5PF and ATP5MF and ATP5PO) or (ATP5MG and NSF and ATP5F1A and ATP5F1B and ATP5F1C and ATP5F1D and ATP5F1E and ATP5PB and ATP5MC1 and ATP5PD and ATP5ME and ATP5PF and ATP5MF) or (ATP5MG and NSF and ATP5F1A and ATP5F1B and ATP5F1C and ATP5F1D and ATP5F1E and ATP5PB and ATP5MC2 and ATP5PD and ATP5ME and ATP5PF and ATP5MF) or (ATP5MG and NSF and ATP5F1A and ATP5F1B and ATP5F1C and ATP5F1D and ATP5F1E and ATP5PB and ATP5MC3 and ATP5PD and ATP5ME and ATP5PF and ATP5MF) | 11959398, 12110673, 15528193
cytochrome c oxidase, mitochondrial Complex IV | dioxygen + 4 ferrocytochrome c + 4 proton => 2 water + 4 ferricytochrome c | mitochondrion | 1.9.3.1 | (UQCRB and UQCRC1 and UQCRC2 and UQCRFS1 and UQCRH and COX4I1 and COX5A and COX5B and COX6A1 and COX6A2 and COX6B1 and COX6C and COX7A2 and COX7B and COX7C and COX8A and COX7B2 and COX8C and CYC1 and UQCRQ and UQCR11 and UQCR10 and MT-CYB) or (UQCRB and UQCRC1 and UQCRC2 and UQCRFS1 and UQCRH and CYC1 and UQCRQ and UQCR11 and UQCR10 and MT-CYB) | -
ubiquinol-6 cytochrome c reductase, Complex III | 2 proton [mitochondrion] + 2 ferricytochrome c [mitochondrion] + ubiquinol-10 [mitochondrion] => 4 proton [mitochondrial intermembrane space] + coenzyme Q10 [mitochondrion] + 2 ferrocytochrome c [mitochondrion] | several | - | UQCRB and UQCRC1 and UQCRC2 and UQCRFS1 and UQCRH and CYC1 and UQCRQ and UQCR11 and UQCR10 and MT-CYB | 10453733, 11047755
cytochrome c oxidase, mitochondrial Complex IV | 8 proton [mitochondrion] + dioxygen [mitochondrion] + 4 ferrocytochrome c [mitochondrion] => 2 water [mitochondrion] + 4 proton [mitochondrial intermembrane space] + 4 ferricytochrome c [mitochondrion] | several | - | COX4I2 and COX4I1 and COX5A and COX5B and COX6A1 and COX6A2 and COX6B1 and COX6C and COX7A1 and COX7A2 and COX7A2L and COX7B and COX7C and COX8A and COX6B2 and COX7B2 and COX8C and MT-CO1 and MT-CO2 and MT-CO3 | 10869362, 12241082
NADH dehydrogenase, mitochondrial | 5 proton [mitochondrion] + NADH(2-) [mitochondrion] + coenzyme Q10 [mitochondrion] => 4 proton [mitochondrial intermembrane space] + NAD(1-) [mitochondrion] + ubiquinol-10 [mitochondrion] | several | 1.6.99.3 | (NDUFA13 and NDUFA11 and NDUFB11 and NDUFA12 and TUSC3 and MT-ND1 and MT-ND2 and MT-ND3 and MT-ND4 and MT-ND4L and MT-ND5 and MT-ND6 and NDUFA1 and NDUFA10 and NDUFA2 and NDUFA3 and COXFA4 and NDUFA5 and NDUFA6 and NDUFA7 and NDUFA8 and NDUFA9 and NDUFAB1 and NDUFB1 and NDUFB10 and NDUFB2 and NDUFB3 and NDUFB4 and NDUFB5 and NDUFB6 and NDUFB7 and NDUFB8 and NDUFB9 and NDUFC1 and NDUFC2 and NDUFS1 and NDUFS2 and NDUFS3 and NDUFS4 and NDUFS5 and NDUFS6 and NDUFS7 and NDUFS8 and NDUFV1 and NDUFV2 and NDUFV3) or (NDUFA13 and NDUFA11 and NDUFA12 and TUSC3 and MT-ND1 and MT-ND2 and MT-ND3 and MT-ND4 and MT-ND4L and MT-ND5 and MT-ND6 and NDUFA1 and NDUFA10 and NDUFA2 and NDUFA3 and COXFA4 and NDUFA5 and NDUFA6 and NDUFA7 and NDUFA8 and NDUFA9 and NDUFAB1 and NDUFB1 and NDUFB10 and NDUFB2 and NDUFB3 and NDUFB4 and NDUFB5 and NDUFB6 and NDUFB7 and NDUFB8 and NDUFB9 and NDUFC1 and NDUFC2 and NDUFS1 and NDUFS2 and NDUFS3 and NDUFS4 and NDUFS5 and NDUFS6 and NDUFS7 and NDUFS8 and NDUFV1 and NDUFV2 and NDUFV3) | 19185523, 19185524, 7180843
sn-Glycerol-3-phosphate:(acceptor) 2-oxidoreductase Glycerophospholipid metabolism EC:1.1.5.3 | coenzyme Q10 + sn-glycerol 3-phosphate(2-) => glycerone phosphate(2-) + ubiquinol-10 | mitochondrion | 1.1.5.3 | GPD2 | 11955283, 2115809, 2923620, 3338458, 340460, 8401296, 8549872, 8579375, 9171333, 9244403, 9559543

Genes: LHPP, PPA1, PPA2, ETFA, ETFB, ETFDH, ATP5MGL, ATP5MG, DMAC2L, NSF, ATP5F1A, ATP5F1B, ATP5F1C, ATP5F1D, ATP5F1E, ATP5PB, ATP5MC2, ATP5PD, ATP5ME, ATP5PF, ATP5MF, ATP5PO, ATP5MC1, ATP5MC3, UQCRB, UQCRC1, UQCRC2, UQCRFS1, UQCRH, COX4I1, COX5A, COX5B, COX6A1, COX6A2, COX6B1, COX6C, COX7A2, COX7B, COX7C, COX8A, COX7B2, COX8C, CYC1, UQCRQ, UQCR11, UQCR10, MT-CYB, NDUFA13, NDUFA11, NDUFB11, NDUFA12, TUSC3, MT-ND1, MT-ND2, MT-ND3, MT-ND4, MT-ND4L, MT-ND5, MT-ND6, NDUFA1, NDUFA10, NDUFA2, NDUFA3, COXFA4, NDUFA5, NDUFA6, NDUFA7, NDUFA8, NDUFA9, NDUFAB1, NDUFB1, NDUFB10, NDUFB2, NDUFB3, NDUFB4, NDUFB5, NDUFB6, NDUFB7, NDUFB8, NDUFB9, NDUFC1, NDUFC2, NDUFS1, NDUFS2, NDUFS3, NDUFS4, NDUFS5, NDUFS6, NDUFS7, NDUFS8, NDUFV1, NDUFV2, NDUFV3, GPD2, COX4I2, COX7A1, COX7A2L, COX6B2, MT-CO1, MT-CO2, MT-CO3